Organism: Pseudomonas aeruginosa PAO1
General function: Involved in catalytic activity
Specific function: Ethanolamine = acetaldehyde + NH(3)

Metabolites:
Acetaldehyde; Ammonia; Ammonium; Ethanolamine

Gene Ontology:
Function: ammonia-lyase activity; carbon-nitrogen lyase activity; catalytic activity; ethanolamine ammonia-lyase activity; lyase activity
Process: cellular amino acid and derivative metabolic process; cellular amino acid metabolic process; cellular metabolic process; metabolic process

Protein: Ethanolamine ammonia-lyase heavy chain (eutB, PA4024); also called Ethanolamine ammonia-lyase large subunit